Organism: Mus musculus

Ligands in cell-cell communication lists:
1. Ctnnb1 (Catenin beta-1): listed by Ding 2016

Receptor: Nr5a1
Protein name: Steroidogenic factor 1